Inositol 1,4,5,6-tetrakisphosphate (cpd08377) in ModelSEED biochemistry

formula C6H8O18P4, charge -8, mass 496.0; SMILES O=P([O-])([O-])O[C@@H]1[C@@H](OP(=O)([O-])[O-])[C@H](OP(=O)([O-])[O-])[C@@H](O)[C@@H](O)[C@H]1OP(=O)([O-])[O-]; InChIKey MRVYFOANPDTYBY-YORTWTKJSA-F

Synonyms: 1D-myo-inositol (1,4,5,6)-tetrakisphosphate; 1D-myo-Inositol 1,4,5,6-tetrakisphosphate; 1D-myo-inositol 1,4,5,6-tetrakis(phosphate); 1D-myo-inositol 1,4,5,6-tetrakisphosphate; 1D-myo-inositol 1,4,5,6-tetrakisphosphate anion; 1D-myo-inositol 1,4,5,6-tetrakisphosphate octaanion; D-myo-inositol (1,4,5,6)-tetrakisphosphate; D-myo-Inositol 1,4,5,6-tetrakisphosphate

KEGG C11555; MetaCyc INOSITOL-1456-TETRAKISPHOSPHATE; ChEBI 57627; BiGG mi1456p

Formed in:
- ATP + Ins(1,4,5)P3 <=> ADP + H+ + Inositol 1,4,5,6-tetrakisphosphate (rxn04040, EC 2.7.1.151)
- H2O + Inositol 1,3,4,5,6-pentakisphosphate <=> Phosphate + Inositol 1,4,5,6-tetrakisphosphate (rxn21246, EC 3.1.3.-)
Consumed in:
- ATP + Inositol 1,4,5,6-tetrakisphosphate <=> ADP + H+ + Inositol 1,3,4,5,6-pentakisphosphate (rxn04041, EC 2.7.1.151)
- H2O + Inositol 1,4,5,6-tetrakisphosphate <=> Phosphate + Ins(1,4,5)P3 (rxn21248, EC 3.1.3.-)
- ATP + Inositol 1,4,5,6-tetrakisphosphate <=> ADP + H+ + Inositol 1,2,4,5,6-pentakisphosphate (rxn24252, EC 2.7.1.-)